DYRK2: innate immunity interactions
Curated in InnateDB. Organism: Homo sapiens.

APP physically associates with DYRK2 (physical association). protein array, PMID 21832049